Complex: Respiratory chain complex I (holoenzyme), mitochondrial
Species: Homo sapiens
Database: CORUM
Description: Complex I is the first multiprotein complex of the OXPHOS system and participates in the formation of a proton gradient across the inner mitochondrial membrane coupled to transfer of electrons from NADH to ubiquinone.
Synonyms: NADH:ubiquinone oxidoreductase (EC 1.6.5.3)
Functions: mitochondrial inner membrane; oxidative phosphorylation; aerobic respiration; respiratory electron transport chain; proton transmembrane transport
Drugs: The main effect of metformin, a drug from the biguanide family, is to acutely decrease hepatic glucose production, mostly through a mild and transient inhibition of the mitochondrial respiratory chain complex I (PMID: 22117616).
Cell line: heart
Purification: anti bait coimmunoprecipitation
Reference: PMID 12611891

Subunits (44):
- NDUFV2 (NADH:ubiquinone oxidoreductase core subunit V2): NADH dehydrogenase [ubiquinone] flavoprotein 2, mitochondrial
- MT-ND4L (mitochondrially encoded NADH 4L dehydrogenase): NADH-ubiquinone oxidoreductase chain 4L
- NDUFA8 (NADH:ubiquinone oxidoreductase subunit A8): NADH dehydrogenase [ubiquinone] 1 alpha subcomplex subunit 8
- NDUFA2 (NADH:ubiquinone oxidoreductase subunit A2): NADH dehydrogenase [ubiquinone] 1 alpha subcomplex subunit 2
- NDUFB11 (NADH:ubiquinone oxidoreductase subunit B11): NADH dehydrogenase [ubiquinone] 1 beta subcomplex subunit 11, mitochondrial
- NDUFA6 (NADH:ubiquinone oxidoreductase subunit A6): NADH dehydrogenase [ubiquinone] 1 alpha subcomplex subunit 6
- NDUFA5 (NADH:ubiquinone oxidoreductase subunit A5): NADH dehydrogenase [ubiquinone] 1 alpha subcomplex subunit 5
- NDUFB9 (NADH:ubiquinone oxidoreductase subunit B9): NADH dehydrogenase [ubiquinone] 1 beta subcomplex subunit 9
- NDUFA7 (NADH:ubiquinone oxidoreductase subunit A7): NADH dehydrogenase [ubiquinone] 1 alpha subcomplex subunit 7
- NDUFS4 (NADH:ubiquinone oxidoreductase subunit S4): NADH dehydrogenase [ubiquinone] iron-sulfur protein 4, mitochondrial
- NDUFV3 (NADH:ubiquinone oxidoreductase subunit V3): NADH dehydrogenase [ubiquinone] flavoprotein 3, mitochondrial
- NDUFS3 (NADH:ubiquinone oxidoreductase core subunit S3): NADH dehydrogenase [ubiquinone] iron-sulfur protein 3, mitochondrial
- NDUFS1 (NADH:ubiquinone oxidoreductase core subunit S1): NADH-ubiquinone oxidoreductase 75 kDa subunit, mitochondrial
- NDUFB2 (NADH:ubiquinone oxidoreductase subunit B2): NADH dehydrogenase [ubiquinone] 1 beta subcomplex subunit 2, mitochondrial
- NDUFA11 (NADH:ubiquinone oxidoreductase subunit A11): NADH dehydrogenase [ubiquinone] 1 alpha subcomplex subunit 11
- NDUFA10 (NADH:ubiquinone oxidoreductase subunit A10): NADH dehydrogenase [ubiquinone] 1 alpha subcomplex subunit 10, mitochondrial
- MT-ND1 (mitochondrially encoded NADH dehydrogenase 1): NADH-ubiquinone oxidoreductase chain 1
- NDUFA1 (NADH:ubiquinone oxidoreductase subunit A1): NADH dehydrogenase [ubiquinone] 1 alpha subcomplex subunit 1
- NDUFA12 (NADH:ubiquinone oxidoreductase subunit A12): NADH dehydrogenase [ubiquinone] 1 alpha subcomplex subunit 12
- NDUFB6 (NADH:ubiquinone oxidoreductase subunit B6): NADH dehydrogenase [ubiquinone] 1 beta subcomplex subunit 6
- NDUFA3 (NADH:ubiquinone oxidoreductase subunit A3): NADH dehydrogenase [ubiquinone] 1 alpha subcomplex subunit 3
- NDUFB7 (NADH:ubiquinone oxidoreductase subunit B7): NADH dehydrogenase [ubiquinone] 1 beta subcomplex subunit 7
- NDUFS2 (NADH:ubiquinone oxidoreductase core subunit S2): NADH dehydrogenase [ubiquinone] iron-sulfur protein 2, mitochondrial
- NDUFS6 (NADH:ubiquinone oxidoreductase subunit S6): NADH dehydrogenase [ubiquinone] iron-sulfur protein 6, mitochondrial
- NDUFS8 (NADH:ubiquinone oxidoreductase core subunit S8): NADH dehydrogenase [ubiquinone] iron-sulfur protein 8, mitochondrial
- COXFA4 (cytochrome c oxidase associated subunit FA4): Cytochrome c oxidase subunit NDUFA4
- NDUFB10 (NADH:ubiquinone oxidoreductase subunit B10): NADH dehydrogenase [ubiquinone] 1 beta subcomplex subunit 10
- NDUFC1 (NADH:ubiquinone oxidoreductase subunit C1): NADH dehydrogenase [ubiquinone] 1 subunit C1, mitochondrial
- NDUFC2 (NADH:ubiquinone oxidoreductase subunit C2): NADH dehydrogenase [ubiquinone] 1 subunit C2
- NDUFB5 (NADH:ubiquinone oxidoreductase subunit B5): NADH dehydrogenase [ubiquinone] 1 beta subcomplex subunit 5, mitochondrial
- NDUFB8 (NADH:ubiquinone oxidoreductase subunit B8): NADH dehydrogenase [ubiquinone] 1 beta subcomplex subunit 8, mitochondrial
- MT-ND6 (mitochondrially encoded NADH dehydrogenase 6): NADH-ubiquinone oxidoreductase chain 6
- NDUFS5 (NADH:ubiquinone oxidoreductase subunit S5): NADH dehydrogenase [ubiquinone] iron-sulfur protein 5
- NDUFB4 (NADH:ubiquinone oxidoreductase subunit B4): NADH dehydrogenase [ubiquinone] 1 beta subcomplex subunit 4
- NDUFS7 (NADH:ubiquinone oxidoreductase core subunit S7): NADH dehydrogenase [ubiquinone] iron-sulfur protein 7, mitochondrial
- NDUFB3 (NADH:ubiquinone oxidoreductase subunit B3): NADH dehydrogenase [ubiquinone] 1 beta subcomplex subunit 3
- NDUFA9 (NADH:ubiquinone oxidoreductase subunit A9): NADH dehydrogenase [ubiquinone] 1 alpha subcomplex subunit 9, mitochondrial
- MT-ND3 (mitochondrially encoded NADH dehydrogenase 3): NADH-ubiquinone oxidoreductase chain 3
- NDUFAB1 (NADH:ubiquinone oxidoreductase subunit AB1): Acyl carrier protein, mitochondrial
- NDUFA13 (NADH:ubiquinone oxidoreductase subunit A13): NADH dehydrogenase [ubiquinone] 1 alpha subcomplex subunit 13
- MT-ND5 (mitochondrially encoded NADH dehydrogenase 5): NADH-ubiquinone oxidoreductase chain 5
- NDUFV1 (NADH:ubiquinone oxidoreductase core subunit V1): NADH dehydrogenase [ubiquinone] flavoprotein 1, mitochondrial
- MT-ND2 (mitochondrially encoded NADH dehydrogenase 2): NADH-ubiquinone oxidoreductase chain 2
- NDUFB1 (NADH:ubiquinone oxidoreductase subunit B1): NADH dehydrogenase [ubiquinone] 1 beta subcomplex subunit 1
